MNXR186216: reaction in the MetaNetX namespace

Reaction: NADH (MNXM10) + H(+) (MNXM1) + Amarouciaxanthin A (MNXM41714) = fucoxanthinol (MNXM53959) + NAD(+) (MNXM8)
Mass and charge balanced.
Compounds:
- NADH (MNXM10; chebi:57945), C21H27N7O14P2, charge -2, SMILES NC(=O)C1=CN([C@@H]2O[C@H](COP(=O)([O-])OP(=O)([O-])OC[C@H]3O[C@@H](N4C=NC5=C4N=CN=C5N)[C@H](O)[C@@H]3O)[C@@H](O)[C@H]2O)C=CC1
- H(+) (MNXM1; mnx:PROTON), H, charge 1, SMILES [H+]
- Amarouciaxanthin A (MNXM41714; chebi:181220), C40H54O5, charge 0, SMILES CC1=CC(=O)CC(C)(C)[C@@]1(O)CC(=O)/C(C)=C/C=C/C(C)=C/C=C/C=C(C)/C=C/C=C(\C)C=C=C1C(C)(C)C[C@H](O)C[C@@]1(C)O
- fucoxanthinol (MNXM53959; metacycM:CPD-20690), C40H56O5, charge 0, SMILES C/C(C=C=C1C(C)(C)C[C@H](O)C[C@@]1(C)O)=C\C=C\C(C)=C\C=C\C=C(C)\C=C\C=C(/C)C(=O)C[C@@]12O[C@]1(C)C[C@@H](O)CC2(C)C
- NAD(+) (MNXM8; chebi:57540), C21H26N7O14P2, charge -1, SMILES NC(=O)C1=CC=C[N+]([C@@H]2O[C@H](COP(=O)([O-])OP(=O)([O-])OC[C@H]3O[C@@H](N4C=NC5=C4N=CN=C5N)[C@H](O)[C@@H]3O)[C@@H](O)[C@H]2O)=C1

The same reaction in each source database:
- MetaCyc RXN-19198: fucoxanthinol + NAD+ => amarouciaxanthin A + NADH + H+
- ModelSEED rxn45288: NAD + 8-oxo-trans-neoxanthin = NADH + H+ + amarouciaxanthin A
